# Ddc+Slc6a3
Organism: Mus musculus

Receptors in cell-cell communication lists:
- Drd1 (Dopamine receptor D1): listed by CellChatDB v2; Dopamine signalling; non-protein signaling; PMID 33750903, 35679960, 15521361
- Drd2 (Dopamine receptor D2): listed by CellChatDB v2; Dopamine signalling; non-protein signaling; PMID 33750903, 35679960, 15521361
- Drd3 (Dopamine receptor D3): listed by CellChatDB v2; Dopamine signalling; non-protein signaling; PMID 33750903, 35679960, 15521361
- Drd4 (Dopamine receptor D4): listed by CellChatDB v2; Dopamine signalling; non-protein signaling; PMID 33750903, 35679960, 15521361
- Drd5 (Dopamine receptor D5): listed by CellChatDB v2; Dopamine signalling; non-protein signaling; PMID 33750903, 35679960, 15521361